Organism: Homo sapiens
Source: CORUM
Cell line: human genes transfected in porcine aortic endothelial cells (PAE) cells
Purification: competition binding
Reference: PMID 16909199

Subunits (2):
- KDR (kinase insert domain receptor): Vascular endothelial growth factor receptor 2
- VEGFA (vascular endothelial growth factor A): Vascular endothelial growth factor A, long form

Complex: KDR-VEGF165b complex
VEGF-A165b (VEGF165B) binds to VEGFR-1 (FLT1) and VEGFR-2 (KDR) with the same affinity as VEGF-A165 (VEGF165). However, VEGF-A165b elicits drastically reduced activity in angiogenesis assays and even counteracts signaling by VEGF-A165. In addition, it has been shown that VEGF-A165b only weakly binds to heparan sulfate and does not interact with neuropilin-1, a coreceptor for VEGF-R2.
Synonyms: VEGFR2-VEGF165b complex
Functions: cell surface receptor protein tyrosine kinase signaling pathway; vascular endothelial growth factor signaling pathway; regulation of angiogenesis; vascular endothelial growth factor receptor signaling pathway
